PGW5 compound
Mus musculus, Comparative Toxicogenomics Database, MeSH C000593032

PGW5 compound binds to protein:
- Chrm1, Chrm2, Chrm3, Chrm4, Chrm5, Drd1, Drd2, Drd3, Drd4, Hrh1, Htr2a, Htr2c, Htr4, Htr6, Htr7 (PMID 24389121)

PGW5 compound affects the expression of protein:
- Bdnf, Gad1 (PMID 24389121)

Effects on cell and tissue processes:
- PGW5 compound results in decreased positive regulation of behavioral fear response (PMID 24389121)
- PGW5 compound results in increased positive regulation of locomotion involved in locomotory behavior (PMID 24389121)
- PGW5 compound inhibits the reaction [Phencyclidine affects social behavior] (PMID 24389121)
